Cardiovascular dysfunction in diabetes: role of superoxide and peroxynitrite
Nitric Oxide and Peroxynitrite in Health and Disease. PÁL PACHER, et al. Physiol Rev. ;87(1):315-424. PMC2248324, F17

Mechanisms of cardiovascular dysfunction in diabetes: role of superoxide and peroxynitrite. Hyperglycemia induces increased superoxide anion (O2•−) production via activation of multiple pathways including xanthine and NAD(P)H oxidases, cyclooxygenase, uncoupled nitric oxide synthase (NOS), glucose autoxidation, mitochondrial respiratory chain, polyol pathway, and formation of advanced glycation end products (AGE). Superoxide activates AGE, protein kinase C (PKC), polyol (sorbitol), hexosamine, and stress-signaling pathways leading to increased expression of inflammatory cytokines, angiotensin II (Ang II), endothelin-1 (ET-1), and NAD(P)H oxidases, which in turn generate more superoxide via multiple mechanisms. Hyperglycemia-induced increased superoxide generation may also favor an increased expression of nitric oxide synthases (NOS) through the activation of NFκB, which may increase the generation of nitric oxide (NO). Superoxide anion may quench NO, thereby reducing the efficacy of a potent endothelium-derived vasodilator system. Superoxide can also be converted to hydrogen peroxide (H2O2) by superoxide dismutase (SOD) and interact with NO to form a reactive oxidant peroxynitrite (ONOO−), which induces cell damage via lipid peroxidation, inactivation of enzymes and other proteins by oxidation and nitration, and activation of matrix metalloproteinases (MMPs) among others. Peroxynitrite also acts on mitochondria [decreasing the membrane potential (Ψ)], triggering the release of proapoptotic factors such as cytochrome c (Cyt c) and apoptosis-inducing factor (AIF). These factors mediate caspase-dependent and caspase-independent apoptotic death pathways. Peroxynitrite, in concert with other oxidants (e.g., H2O2), causes strand breaks in DNA, activating the nuclear enzyme poly(ADP-ribose) polymerase-1 (PARP-1). Mild damage to DNA activates the DNA repair machinery. In contrast, once excessive oxidative and nitrosative stress-induced DNA damage occurs, overactivated PARP-1 initiates an energy-consuming cycle by transferring ADP-ribose units (small red spheres) from NAD+ to nuclear proteins, resulting in rapid depletion of the intracellular NAD+ and ATP pools, slowing the rate of glycolysis and mitochondrial respiration, and eventually leading to cellular dysfunction and death. Poly(ADP-ribose) glycohydrolase (PARG) degrades poly(ADP-ribose) (PAR) polymers, generating free PAR polymer and ADP-ribose, which may signal to the mitochondria to induce AIF release. PARP-1 activation also leads to the inhibition of cellular glyceraldehyde-3-phosphate dehydrogenase (GAPDH) activity, which in turn favors the activation of PKC, AGE, and hexosamine pathway leading to increased superoxide generation. PARP-1 also regulates the expression of a variety of inflammatory mediators, which might facilitate the progression of diabetic cardiovascular complications. [From Pacher and Szabo (), with permission from Elsevier.]
